Type: protein
Organism: Homo sapiens

Targets:
- [this protein] up-regulates Late macropinosomes (phenotype) (indirect). PMID 19693279
- [this protein] up-regulates the activity of PSMA7 by binding. PMID 14998988
- [this protein] up-regulates the activity of RAC1 by binding. PMID 16040606
- [this protein] down-regulates the activity of ALS2 by binding. PMID 30485418
- [this protein] down-regulates the activity of NTRK1 by binding. PMID 16306406
- [this protein] up-regulates the activity of PIK3C3 as a guanine nucleotide exchange factor. PMID 14617358

Regulator: RAB7A
Identifier: P51149
Protein name: Ras-related protein Rab-7a